# ZFPM1 (zinc finger protein, FOG family member 1)

Organism: Homo sapiens
Source: OmniPath curated transcription factor targets

Targets, with the resources that list them (1):
- GATA2 (GATA binding protein 2): CollecTRI, ExTRI, NTNU.Curated, SIGNOR; PMID 14695898, 21853041
